Relations of Homo sapiens UHRF1 in PhosphoSitePlus, through Pathway Commons

UHRF1 has its phosphorylation controlled by CDK1 [PMID 16964243, 17081983, 18669648, 20068231, 21659604, 21712546 and 13 more]; CDK2 [PMID 22072796, 26727879, 32645325, 38446667]; CSNK1D [PMID 18452278, 23297342, 24782546, 25850435, 27251275, 27362937]; PIM1 [PMID 28394343, 38446667]; PLK1 [PMID 21712546, 37788997]; PRKACA [PMID 15178447, 32428527].